Pathway figure: Signaling pathways by DJ-1: An updated overview
Paper: Modulation of signaling pathways by DJ-1: An updated overview. Margarida Neves, et al. Redox Biol. 2022 May;51:102283. PMC8928136, F3
Automatic matches of the figure's words to Homo sapiens gene names (unchecked): FIS1, PTEN, RNF5
Automatic matches of the figure's words to Mus musculus gene names (unchecked): Fis1, Pten, Rnf5

Caption: DJ-1’s mechanisms involved in the modulation of PI3K/Akt pathway. A) Schematic representation of the proteins, their connections, and the outcomes. (1) DJ-1 promotes phosphorylation of Akt, enhancing protective responses executed by the downstream effectors, having an effect, for instance, in mitochondrial well-functioning [, , , , ]. On the other hand, DJ-1 can suppress the PI3K/Akt pathway inhibitor’s activity, phosphatase and tensin homolog (PTEN) protein, (2) by binding to it [] or (3) by establishing a nitrosylation reaction upon mild nitrosative conditions []. (4) The interaction between DJ-1 and Akt may be promoted by the S/G2 nuclear autoantigen (SG2NA), forming a complex by recruiting DJ-1 and Akt mainly to mitochondria and plasma membrane, promoting Akt signaling activity []. (5) Defensive responses induced by DJ-1-dependent activation of PI3K/Akt pathway include the prevention of harmful autophagy processes caused by C2-ceramide insults []. (6) Finally, PI3K/Akt pathway activation mediated by DJ-1 is also involved in the proteasomal degradation of mitochondrial fission 1 (Fis1) protein responsible for mitochondrial fragmentation, by targeting RING-finger protein-5 (RNF5) ligase activity []. B) The influence of DJ-1 mutations and the importance of DJ-1 cysteine residues in the protein’s signaling regulation mechanisms.
